Regulated entity: SNRK
Type: protein
Organism: Homo sapiens
Identifier: Q9NRH2
Protein name: SNF-related serine/threonine-protein kinase

Curated causal relations that act on it:
- STK11 (Serine/threonine-protein kinase STK11) up-regulates the activity of SNRK by phosphorylation at Thr173 (QPGKKLTtSCGSLAY).
  Evidence (PMID 15733851; Homo sapiens): We demonstrate that LKB1 activates SNRK by phosphorylating the T‐loop residue (Thr173)
  Evidence (PMID 15733851; Homo sapiens, HeLa cell): we identify the sucrose non-fermenting protein (SNF1)-related kinase (SNRK), a largely unstudied AMPK subfamily member, as a novel substrate for LKB1. We demonstrate that LKB1 activates SNRK by phosphorylating the T-loop residue (Thr173),